paricalcitol
Homo sapiens, Comparative Toxicogenomics Database, MeSH C084656

Paricalcitol results in increased expression of protein:
- CD14, ITGAM (PMID 12618899)

Paricalcitol results in increased expression of mRNA:
- CYP3A4 (PMID 11723248)

Paricalcitol results in decreased expression of protein:
- PTH (PMID 12631365)

Paricalcitol results in decreased secretion of protein:
- PTH (PMID 15898824)

Paricalcitol binds to protein:
- VDR (PMID 15898824)

Interactions in context:
- [Phosphorus co-treated with paricalcitol] results in increased expression of AADAC mRNA (PMID 17715259)
- [Phosphorus co-treated with paricalcitol] results in increased expression of ALPL mRNA (PMID 17715259)
- [Phosphorus co-treated with paricalcitol] results in decreased expression of APOE mRNA (PMID 17715259)
- [Phosphorus co-treated with paricalcitol] results in increased expression of B4GALT1 mRNA (PMID 17715259)
- [paricalcitol co-treated with Arsenic Trioxide] results in decreased expression of BCL2 (PMID 15781666)
- [paricalcitol co-treated with Arsenic Trioxide] results in decreased expression of BCL2L1 (PMID 15781666)
- [Phosphorus co-treated with paricalcitol] results in increased expression of BMP4 mRNA (PMID 17715259)
- paricalcitol promotes the reaction [pterostilbene results in increased expression of CAMP mRNA] (PMID 24039193)
- paricalcitol promotes the reaction [Resveratrol results in increased expression of CAMP mRNA] (PMID 24039193)
- [Phosphorus co-treated with paricalcitol] results in increased expression of CD14 mRNA (PMID 17715259)
- [Phosphorus co-treated with paricalcitol] results in increased expression of CES1 mRNA (PMID 17715259)
- [Phosphorus co-treated with paricalcitol] results in increased expression of COL15A1 mRNA (PMID 17715259)
- [Phosphorus co-treated with paricalcitol] results in increased expression of COL1A1 mRNA (PMID 17715259)
- [Phosphorus co-treated with paricalcitol] results in increased expression of CP mRNA (PMID 17715259)
- [Phosphorus co-treated with paricalcitol] results in decreased expression of CPN2 mRNA (PMID 17715259)
- [Phosphorus co-treated with paricalcitol] affects the expression of CPT1A mRNA (PMID 17715259)
- [Phosphorus co-treated with paricalcitol] results in increased expression of CRIP1 mRNA (PMID 17715259)
- [Phosphorus co-treated with paricalcitol] results in decreased expression of CTDSPL mRNA (PMID 17715259)
- [Phosphorus co-treated with paricalcitol] results in decreased expression of CXCL8 mRNA (PMID 17715259)
- [Phosphorus co-treated with paricalcitol] results in decreased expression of CYP1B1 mRNA (PMID 17715259)
- [Arsenic Trioxide results in decreased expression of CYP24A1] which results in increased activity of paricalcitol (PMID 15781666)
- [Phosphorus co-treated with paricalcitol] results in increased expression of CYP24A1 mRNA (PMID 17715259)
- [Phosphorus co-treated with paricalcitol] results in decreased expression of CYP2B6 mRNA (PMID 17715259)
- [Phosphorus co-treated with paricalcitol] affects the expression of EDNRB mRNA (PMID 17715259)
- [Phosphorus co-treated with paricalcitol] results in increased expression of FBLN2 mRNA (PMID 17715259)
- [Phosphorus co-treated with paricalcitol] results in increased expression of ID3 mRNA (PMID 17715259)
- [Phosphorus co-treated with paricalcitol] affects the expression of IL11 mRNA (PMID 17715259)
- [Phosphorus co-treated with paricalcitol] results in decreased expression of IL1B mRNA (PMID 17715259)
- [Phosphorus co-treated with paricalcitol] results in decreased expression of IL1RN mRNA (PMID 17715259)
- [Phosphorus co-treated with paricalcitol] results in decreased expression of IL24 mRNA (PMID 17715259)
- [Phosphorus co-treated with paricalcitol] results in decreased expression of IL36RN mRNA (PMID 17715259)
- [Phosphorus co-treated with paricalcitol] affects the expression of IL6 mRNA (PMID 17715259)
- [Phosphorus co-treated with paricalcitol] results in increased expression of MAPK13 mRNA (PMID 17715259)
- [Phosphorus co-treated with paricalcitol] results in increased expression of MELTF mRNA (PMID 17715259)
- [Phosphorus co-treated with paricalcitol] results in increased expression of MGP mRNA (PMID 17715259)
- [Phosphorus co-treated with paricalcitol] results in increased expression of MRPL33 mRNA (PMID 17715259)
- [Phosphorus co-treated with paricalcitol] affects the localization of NCOR1 protein (PMID 17715259)
- [Phosphorus co-treated with paricalcitol] results in decreased expression of NCOR1 protein (PMID 17715259)
- [Phosphorus co-treated with paricalcitol] affects the expression of NR4A1 mRNA (PMID 17715259)
- [Phosphorus co-treated with paricalcitol] affects the expression of NR4A2 mRNA (PMID 17715259)
- [Phosphorus co-treated with paricalcitol] affects the expression of PEX11A mRNA (PMID 17715259)
- [Phosphorus co-treated with paricalcitol] results in decreased expression of POSTN mRNA (PMID 17715259)
- [Phosphorus co-treated with paricalcitol] results in increased localization of PPARG protein (PMID 17715259)
- [Phosphorus co-treated with paricalcitol] results in increased expression of PTGS1 mRNA (PMID 17715259)
- [Phosphorus co-treated with paricalcitol] results in increased expression of PTGS2 mRNA (PMID 17715259)
- [Phosphorus co-treated with paricalcitol] results in increased expression of RARRES1 mRNA (PMID 17715259)
- [Phosphorus co-treated with paricalcitol] results in increased localization of RELA protein (PMID 17715259)
- [Phosphorus co-treated with paricalcitol] affects the expression of SERPINE1 mRNA (PMID 17715259)
- [Phosphorus co-treated with paricalcitol] results in decreased expression of SERPINE1 protein (PMID 17715259)
- [Phosphorus co-treated with paricalcitol] results in increased expression of SOD3 mRNA (PMID 17715259)
- [Phosphorus co-treated with paricalcitol] results in increased expression of SPP1 mRNA (PMID 17715259)
- [Phosphorus co-treated with paricalcitol] results in increased expression of TGFB3 mRNA (PMID 17715259)
- [Phosphorus co-treated with paricalcitol] results in increased expression of THBD mRNA (PMID 17715259)
- [Phosphorus co-treated with paricalcitol] results in increased expression of THBD protein (PMID 17715259)
- [Phosphorus co-treated with paricalcitol] affects the expression of THBS1 mRNA (PMID 17715259)
- [Phosphorus co-treated with paricalcitol] results in decreased expression of THBS1 protein (PMID 17715259)
- [Phosphorus co-treated with paricalcitol] affects the expression of TNFRSF11B mRNA (PMID 17715259)
- [Phosphorus co-treated with paricalcitol] results in decreased expression of TNFRSF11B protein (PMID 17715259)
- [Phosphorus co-treated with paricalcitol] results in increased expression of TNXB mRNA (PMID 17715259)
- [Phosphorus co-treated with paricalcitol] results in increased expression of TREM1 mRNA (PMID 17715259)
- paricalcitol binds to and affects the activity of VDR protein (PMID 16076355)
- [Phosphorus co-treated with paricalcitol] results in increased expression of VDR protein (PMID 17715259)
- [Phosphorus co-treated with paricalcitol] results in increased localization of VDR protein (PMID 17715259)

Effects on cell and tissue processes:
- [paricalcitol co-treated with Arsenic Trioxide] results in increased apoptotic process, in HL-60 Cells (PMID 15781666)
- [paricalcitol co-treated with Arsenic Trioxide] results in increased apoptotic process, in Bone Marrow, Myeloid Cells, Cell Line, Tumor (PMID 15781666)
- paricalcitol results in increased apoptotic process, in HL-60 Cells (PMID 12618899)
- paricalcitol results in decreased cell cycle, in HL-60 Cells (PMID 12618899)
- paricalcitol results in decreased cell cycle, in U937 Cells (PMID 12618899)
- paricalcitol results in increased cell differentiation, in HL-60 Cells (PMID 12618899)
- paricalcitol results in increased cell differentiation, in U937 Cells (PMID 12618899)
- paricalcitol analog results in decreased cell population proliferation, in Prostate, Cell Line, Tumor (PMID 19667147)
- paricalcitol results in decreased cell population proliferation, in U937 Cells (PMID 12618899)
- paricalcitol results in decreased cell population proliferation, in HL-60 Cells (PMID 12618899)
- Arsenic Trioxide promotes the reaction [paricalcitol results in increased monocyte differentiation], in U937 Cells (PMID 15781666)
- [paricalcitol co-treated with Arsenic Trioxide] results in increased monocyte differentiation, in Bone Marrow, Myeloid Cells, Cell Line, Tumor (PMID 15781666)
- [paricalcitol co-treated with Arsenic Trioxide] results in increased monocyte differentiation, in HL-60 Cells (PMID 15781666)
- paricalcitol results in increased monocyte differentiation, in U937 Cells (PMID 15781666)
